4-(5-benzo(1,3)dioxol-5-yl-4-pyridin-2-yl-1H-imidazol-2-yl)benzamide (part 20 of 119)
Homo sapiens, Comparative Toxicogenomics Database, MeSH C459179

- [NOG protein co-treated with trichostatin A co-treated with dorsomorphin co-treated with 4-(5-benzo(1,3)dioxol-5-yl-4-pyridin-2-yl-1H-imidazol-2-yl)benzamide] results in decreased expression of CLP1 mRNA (PMID 27188386)
- [NOG protein co-treated with Valproic Acid co-treated with dorsomorphin co-treated with 4-(5-benzo(1,3)dioxol-5-yl-4-pyridin-2-yl-1H-imidazol-2-yl)benzamide] results in decreased expression of CLP1 mRNA (PMID 27188386)
- [LDN 193189 co-treated with 4-(5-benzo(1,3)dioxol-5-yl-4-pyridin-2-yl-1H-imidazol-2-yl)benzamide co-treated with FGF2 protein] results in decreased expression of CLPX protein (PMID 37664457)
- [NOG protein co-treated with Panobinostat co-treated with dorsomorphin co-treated with 4-(5-benzo(1,3)dioxol-5-yl-4-pyridin-2-yl-1H-imidazol-2-yl)benzamide] results in increased expression of CLSTN2 mRNA (PMID 27188386)
- [NOG protein co-treated with Phenylmercuric Acetate co-treated with dorsomorphin co-treated with 4-(5-benzo(1,3)dioxol-5-yl-4-pyridin-2-yl-1H-imidazol-2-yl)benzamide] results in increased expression of CLSTN2 mRNA (PMID 27188386)
- [NOG protein co-treated with trichostatin A co-treated with dorsomorphin co-treated with 4-(5-benzo(1,3)dioxol-5-yl-4-pyridin-2-yl-1H-imidazol-2-yl)benzamide] results in increased expression of CLSTN2 mRNA (PMID 27188386)
- [NOG protein co-treated with Valproic Acid co-treated with dorsomorphin co-treated with 4-(5-benzo(1,3)dioxol-5-yl-4-pyridin-2-yl-1H-imidazol-2-yl)benzamide] results in increased expression of CLSTN2 mRNA (PMID 27188386)
- [LDN 193189 co-treated with 4-(5-benzo(1,3)dioxol-5-yl-4-pyridin-2-yl-1H-imidazol-2-yl)benzamide co-treated with FGF2 protein] results in increased expression of CLTB protein (PMID 37664457)
- [NOG protein co-treated with Valproic Acid co-treated with dorsomorphin co-treated with 4-(5-benzo(1,3)dioxol-5-yl-4-pyridin-2-yl-1H-imidazol-2-yl)benzamide] results in increased expression of CLTB mRNA (PMID 27188386)
- [NOG protein co-treated with Panobinostat co-treated with dorsomorphin co-treated with 4-(5-benzo(1,3)dioxol-5-yl-4-pyridin-2-yl-1H-imidazol-2-yl)benzamide] results in decreased expression of CLTRN mRNA (PMID 27188386)
- [NOG protein co-treated with Phenylmercuric Acetate co-treated with dorsomorphin co-treated with 4-(5-benzo(1,3)dioxol-5-yl-4-pyridin-2-yl-1H-imidazol-2-yl)benzamide] results in increased expression of CLTRN mRNA (PMID 27188386)
- [NOG protein co-treated with trichostatin A co-treated with dorsomorphin co-treated with 4-(5-benzo(1,3)dioxol-5-yl-4-pyridin-2-yl-1H-imidazol-2-yl)benzamide] results in decreased expression of CLTRN mRNA (PMID 27188386)
- [NOG protein co-treated with Valproic Acid co-treated with dorsomorphin co-treated with 4-(5-benzo(1,3)dioxol-5-yl-4-pyridin-2-yl-1H-imidazol-2-yl)benzamide] results in decreased expression of CLTRN mRNA (PMID 27188386)
- [NOG protein co-treated with entinostat co-treated with dorsomorphin co-treated with 4-(5-benzo(1,3)dioxol-5-yl-4-pyridin-2-yl-1H-imidazol-2-yl)benzamide] results in increased expression of CLU mRNA (PMID 27188386)
- [NOG protein co-treated with Panobinostat co-treated with dorsomorphin co-treated with 4-(5-benzo(1,3)dioxol-5-yl-4-pyridin-2-yl-1H-imidazol-2-yl)benzamide] results in increased expression of CLU mRNA (PMID 27188386)
- [NOG protein co-treated with p-Chloromercuribenzoic Acid co-treated with dorsomorphin co-treated with 4-(5-benzo(1,3)dioxol-5-yl-4-pyridin-2-yl-1H-imidazol-2-yl)benzamide] results in increased expression of CLU mRNA (PMID 27188386)
- [NOG protein co-treated with Phenylmercuric Acetate co-treated with dorsomorphin co-treated with 4-(5-benzo(1,3)dioxol-5-yl-4-pyridin-2-yl-1H-imidazol-2-yl)benzamide] results in increased expression of CLU mRNA (PMID 27188386)
- [NOG protein co-treated with p-Chloromercuribenzoic Acid co-treated with dorsomorphin co-treated with 4-(5-benzo(1,3)dioxol-5-yl-4-pyridin-2-yl-1H-imidazol-2-yl)benzamide] results in decreased expression of CLUAP1 mRNA (PMID 27188386)
- [LDN 193189 co-treated with 4-(5-benzo(1,3)dioxol-5-yl-4-pyridin-2-yl-1H-imidazol-2-yl)benzamide co-treated with FGF2 protein] results in decreased expression of CLUH protein (PMID 37664457)
- [NOG protein co-treated with Valproic Acid co-treated with dorsomorphin co-treated with 4-(5-benzo(1,3)dioxol-5-yl-4-pyridin-2-yl-1H-imidazol-2-yl)benzamide] results in decreased expression of CLVS1 mRNA (PMID 27188386)
- [NOG protein co-treated with Valproic Acid co-treated with dorsomorphin co-treated with 4-(5-benzo(1,3)dioxol-5-yl-4-pyridin-2-yl-1H-imidazol-2-yl)benzamide] results in increased expression of CLXN mRNA (PMID 27188386)
- [NOG protein co-treated with Phenylmercuric Acetate co-treated with dorsomorphin co-treated with 4-(5-benzo(1,3)dioxol-5-yl-4-pyridin-2-yl-1H-imidazol-2-yl)benzamide] results in decreased expression of CLYBL mRNA (PMID 27188386)
- [NOG protein co-treated with Valproic Acid co-treated with dorsomorphin co-treated with 4-(5-benzo(1,3)dioxol-5-yl-4-pyridin-2-yl-1H-imidazol-2-yl)benzamide] results in increased expression of CLYBL mRNA (PMID 27188386)
- [LDN 193189 co-treated with 4-(5-benzo(1,3)dioxol-5-yl-4-pyridin-2-yl-1H-imidazol-2-yl)benzamide co-treated with FGF2 protein] results in increased expression of CMPK1 protein (PMID 37664457)
- [NOG protein co-treated with Vorinostat co-treated with dorsomorphin co-treated with 4-(5-benzo(1,3)dioxol-5-yl-4-pyridin-2-yl-1H-imidazol-2-yl)benzamide] results in increased expression of CMTM1 mRNA (PMID 27188386)
- [NOG protein co-treated with Phenylmercuric Acetate co-treated with dorsomorphin co-treated with 4-(5-benzo(1,3)dioxol-5-yl-4-pyridin-2-yl-1H-imidazol-2-yl)benzamide] results in decreased expression of CMTM5 mRNA (PMID 27188386)
- [NOG protein co-treated with Valproic Acid co-treated with dorsomorphin co-treated with 4-(5-benzo(1,3)dioxol-5-yl-4-pyridin-2-yl-1H-imidazol-2-yl)benzamide] results in decreased expression of CMTM5 mRNA (PMID 27188386)
- [NOG protein co-treated with trichostatin A co-treated with dorsomorphin co-treated with 4-(5-benzo(1,3)dioxol-5-yl-4-pyridin-2-yl-1H-imidazol-2-yl)benzamide] results in increased expression of CMTM7 mRNA (PMID 27188386)
- [NOG protein co-treated with Valproic Acid co-treated with dorsomorphin co-treated with 4-(5-benzo(1,3)dioxol-5-yl-4-pyridin-2-yl-1H-imidazol-2-yl)benzamide] results in increased expression of CMTM7 mRNA (PMID 27188386)
- [NOG protein co-treated with Phenylmercuric Acetate co-treated with dorsomorphin co-treated with 4-(5-benzo(1,3)dioxol-5-yl-4-pyridin-2-yl-1H-imidazol-2-yl)benzamide] results in decreased expression of CNBD2 mRNA (PMID 27188386)
- [NOG protein co-treated with mercuric bromide co-treated with dorsomorphin co-treated with 4-(5-benzo(1,3)dioxol-5-yl-4-pyridin-2-yl-1H-imidazol-2-yl)benzamide] results in decreased expression of CNFN mRNA (PMID 27188386)
- [NOG protein co-treated with p-Chloromercuribenzoic Acid co-treated with dorsomorphin co-treated with 4-(5-benzo(1,3)dioxol-5-yl-4-pyridin-2-yl-1H-imidazol-2-yl)benzamide] results in decreased expression of CNFN mRNA (PMID 27188386)
- [NOG protein co-treated with Phenylmercuric Acetate co-treated with dorsomorphin co-treated with 4-(5-benzo(1,3)dioxol-5-yl-4-pyridin-2-yl-1H-imidazol-2-yl)benzamide] results in decreased expression of CNFN mRNA (PMID 27188386)
- [NOG protein co-treated with belinostat co-treated with dorsomorphin co-treated with 4-(5-benzo(1,3)dioxol-5-yl-4-pyridin-2-yl-1H-imidazol-2-yl)benzamide] results in decreased expression of CNKSR2 mRNA (PMID 27188386)
- [NOG protein co-treated with entinostat co-treated with dorsomorphin co-treated with 4-(5-benzo(1,3)dioxol-5-yl-4-pyridin-2-yl-1H-imidazol-2-yl)benzamide] results in decreased expression of CNKSR2 mRNA (PMID 27188386)
- [NOG protein co-treated with mercuric bromide co-treated with dorsomorphin co-treated with 4-(5-benzo(1,3)dioxol-5-yl-4-pyridin-2-yl-1H-imidazol-2-yl)benzamide] results in decreased expression of CNKSR2 mRNA (PMID 27188386)
- [NOG protein co-treated with Panobinostat co-treated with dorsomorphin co-treated with 4-(5-benzo(1,3)dioxol-5-yl-4-pyridin-2-yl-1H-imidazol-2-yl)benzamide] results in decreased expression of CNKSR2 mRNA (PMID 27188386)
- [NOG protein co-treated with p-Chloromercuribenzoic Acid co-treated with dorsomorphin co-treated with 4-(5-benzo(1,3)dioxol-5-yl-4-pyridin-2-yl-1H-imidazol-2-yl)benzamide] results in decreased expression of CNKSR2 mRNA (PMID 27188386)
- [NOG protein co-treated with Phenylmercuric Acetate co-treated with dorsomorphin co-treated with 4-(5-benzo(1,3)dioxol-5-yl-4-pyridin-2-yl-1H-imidazol-2-yl)benzamide] results in decreased expression of CNKSR2 mRNA (PMID 27188386)
- [NOG protein co-treated with trichostatin A co-treated with dorsomorphin co-treated with 4-(5-benzo(1,3)dioxol-5-yl-4-pyridin-2-yl-1H-imidazol-2-yl)benzamide] results in decreased expression of CNKSR2 mRNA (PMID 27188386)
- [NOG protein co-treated with Valproic Acid co-treated with dorsomorphin co-treated with 4-(5-benzo(1,3)dioxol-5-yl-4-pyridin-2-yl-1H-imidazol-2-yl)benzamide] results in decreased expression of CNKSR2 mRNA (PMID 27188386)
- [NOG protein co-treated with Vorinostat co-treated with dorsomorphin co-treated with 4-(5-benzo(1,3)dioxol-5-yl-4-pyridin-2-yl-1H-imidazol-2-yl)benzamide] results in decreased expression of CNKSR2 mRNA (PMID 27188386)
- [NOG protein co-treated with trichostatin A co-treated with dorsomorphin co-treated with 4-(5-benzo(1,3)dioxol-5-yl-4-pyridin-2-yl-1H-imidazol-2-yl)benzamide] results in increased expression of CNKSR3 mRNA (PMID 27188386)
- [NOG protein co-treated with belinostat co-treated with dorsomorphin co-treated with 4-(5-benzo(1,3)dioxol-5-yl-4-pyridin-2-yl-1H-imidazol-2-yl)benzamide] results in increased expression of CNMD mRNA (PMID 27188386)
- [NOG protein co-treated with entinostat co-treated with dorsomorphin co-treated with 4-(5-benzo(1,3)dioxol-5-yl-4-pyridin-2-yl-1H-imidazol-2-yl)benzamide] results in increased expression of CNMD mRNA (PMID 27188386)
- [NOG protein co-treated with Panobinostat co-treated with dorsomorphin co-treated with 4-(5-benzo(1,3)dioxol-5-yl-4-pyridin-2-yl-1H-imidazol-2-yl)benzamide] results in increased expression of CNMD mRNA (PMID 27188386)
- [NOG protein co-treated with Phenylmercuric Acetate co-treated with dorsomorphin co-treated with 4-(5-benzo(1,3)dioxol-5-yl-4-pyridin-2-yl-1H-imidazol-2-yl)benzamide] results in decreased expression of CNMD mRNA (PMID 27188386)
- [NOG protein co-treated with trichostatin A co-treated with dorsomorphin co-treated with 4-(5-benzo(1,3)dioxol-5-yl-4-pyridin-2-yl-1H-imidazol-2-yl)benzamide] results in increased expression of CNMD mRNA (PMID 27188386)
- [NOG protein co-treated with Valproic Acid co-treated with dorsomorphin co-treated with 4-(5-benzo(1,3)dioxol-5-yl-4-pyridin-2-yl-1H-imidazol-2-yl)benzamide] results in increased expression of CNMD mRNA (PMID 27188386)
- [LDN 193189 co-treated with 4-(5-benzo(1,3)dioxol-5-yl-4-pyridin-2-yl-1H-imidazol-2-yl)benzamide co-treated with FGF2 protein] results in decreased expression of CNN2 protein (PMID 37664457)
- [NOG protein co-treated with Valproic Acid co-treated with dorsomorphin co-treated with 4-(5-benzo(1,3)dioxol-5-yl-4-pyridin-2-yl-1H-imidazol-2-yl)benzamide] results in increased expression of CNNM2 mRNA (PMID 27188386)
- [NOG protein co-treated with entinostat co-treated with dorsomorphin co-treated with 4-(5-benzo(1,3)dioxol-5-yl-4-pyridin-2-yl-1H-imidazol-2-yl)benzamide] results in decreased expression of CNOT3 mRNA (PMID 27188386)
- [NOG protein co-treated with methylmercuric chloride co-treated with dorsomorphin co-treated with 4-(5-benzo(1,3)dioxol-5-yl-4-pyridin-2-yl-1H-imidazol-2-yl)benzamide] results in increased expression of CNOT3 mRNA (PMID 27188386)
- [NOG protein co-treated with Valproic Acid co-treated with dorsomorphin co-treated with 4-(5-benzo(1,3)dioxol-5-yl-4-pyridin-2-yl-1H-imidazol-2-yl)benzamide] results in decreased expression of CNOT3 mRNA (PMID 27188386)
- [NOG protein co-treated with mercuric bromide co-treated with dorsomorphin co-treated with 4-(5-benzo(1,3)dioxol-5-yl-4-pyridin-2-yl-1H-imidazol-2-yl)benzamide] results in decreased expression of CNOT4 mRNA (PMID 27188386)
- [NOG protein co-treated with Panobinostat co-treated with dorsomorphin co-treated with 4-(5-benzo(1,3)dioxol-5-yl-4-pyridin-2-yl-1H-imidazol-2-yl)benzamide] results in decreased expression of CNOT4 mRNA (PMID 27188386)
- [NOG protein co-treated with Phenylmercuric Acetate co-treated with dorsomorphin co-treated with 4-(5-benzo(1,3)dioxol-5-yl-4-pyridin-2-yl-1H-imidazol-2-yl)benzamide] results in decreased expression of CNOT4 mRNA (PMID 27188386)
- [NOG protein co-treated with trichostatin A co-treated with dorsomorphin co-treated with 4-(5-benzo(1,3)dioxol-5-yl-4-pyridin-2-yl-1H-imidazol-2-yl)benzamide] results in decreased expression of CNOT4 mRNA (PMID 27188386)
- [NOG protein co-treated with Valproic Acid co-treated with dorsomorphin co-treated with 4-(5-benzo(1,3)dioxol-5-yl-4-pyridin-2-yl-1H-imidazol-2-yl)benzamide] results in decreased expression of CNOT4 mRNA (PMID 27188386)
- [NOG protein co-treated with trichostatin A co-treated with dorsomorphin co-treated with 4-(5-benzo(1,3)dioxol-5-yl-4-pyridin-2-yl-1H-imidazol-2-yl)benzamide] results in increased expression of CNOT6L mRNA (PMID 27188386)
- [NOG protein co-treated with Valproic Acid co-treated with dorsomorphin co-treated with 4-(5-benzo(1,3)dioxol-5-yl-4-pyridin-2-yl-1H-imidazol-2-yl)benzamide] results in increased expression of CNOT6L mRNA (PMID 27188386)
- [LDN 193189 co-treated with 4-(5-benzo(1,3)dioxol-5-yl-4-pyridin-2-yl-1H-imidazol-2-yl)benzamide co-treated with FGF2 protein] results in increased expression of CNP protein (PMID 37664457)
- [LDN 193189 co-treated with 4-(5-benzo(1,3)dioxol-5-yl-4-pyridin-2-yl-1H-imidazol-2-yl)benzamide co-treated with FGF2 protein] results in decreased expression of CNPY2 protein (PMID 37664457)
- [NOG protein co-treated with entinostat co-treated with dorsomorphin co-treated with 4-(5-benzo(1,3)dioxol-5-yl-4-pyridin-2-yl-1H-imidazol-2-yl)benzamide] results in increased expression of CNPY2 mRNA (PMID 27188386)
- [NOG protein co-treated with trichostatin A co-treated with dorsomorphin co-treated with 4-(5-benzo(1,3)dioxol-5-yl-4-pyridin-2-yl-1H-imidazol-2-yl)benzamide] results in increased expression of CNPY2 mRNA (PMID 27188386)
- [NOG protein co-treated with Phenylmercuric Acetate co-treated with dorsomorphin co-treated with 4-(5-benzo(1,3)dioxol-5-yl-4-pyridin-2-yl-1H-imidazol-2-yl)benzamide] results in decreased expression of CNPY3 mRNA (PMID 27188386)
- [NOG protein co-treated with Phenylmercuric Acetate co-treated with dorsomorphin co-treated with 4-(5-benzo(1,3)dioxol-5-yl-4-pyridin-2-yl-1H-imidazol-2-yl)benzamide] results in increased expression of CNR1 mRNA (PMID 27188386)
- [NOG protein co-treated with entinostat co-treated with dorsomorphin co-treated with 4-(5-benzo(1,3)dioxol-5-yl-4-pyridin-2-yl-1H-imidazol-2-yl)benzamide] results in increased expression of CNRIP1 mRNA (PMID 27188386)
- [NOG protein co-treated with Panobinostat co-treated with dorsomorphin co-treated with 4-(5-benzo(1,3)dioxol-5-yl-4-pyridin-2-yl-1H-imidazol-2-yl)benzamide] results in increased expression of CNRIP1 mRNA (PMID 27188386)
- [NOG protein co-treated with Phenylmercuric Acetate co-treated with dorsomorphin co-treated with 4-(5-benzo(1,3)dioxol-5-yl-4-pyridin-2-yl-1H-imidazol-2-yl)benzamide] results in decreased expression of CNRIP1 mRNA (PMID 27188386)
- [NOG protein co-treated with trichostatin A co-treated with dorsomorphin co-treated with 4-(5-benzo(1,3)dioxol-5-yl-4-pyridin-2-yl-1H-imidazol-2-yl)benzamide] results in increased expression of CNRIP1 mRNA (PMID 27188386)
- [NOG protein co-treated with Valproic Acid co-treated with dorsomorphin co-treated with 4-(5-benzo(1,3)dioxol-5-yl-4-pyridin-2-yl-1H-imidazol-2-yl)benzamide] results in increased expression of CNRIP1 mRNA (PMID 27188386)
- [NOG protein co-treated with Vorinostat co-treated with dorsomorphin co-treated with 4-(5-benzo(1,3)dioxol-5-yl-4-pyridin-2-yl-1H-imidazol-2-yl)benzamide] results in increased expression of CNRIP1 mRNA (PMID 27188386)
- [NOG protein co-treated with Phenylmercuric Acetate co-treated with dorsomorphin co-treated with 4-(5-benzo(1,3)dioxol-5-yl-4-pyridin-2-yl-1H-imidazol-2-yl)benzamide] results in decreased expression of CNST mRNA (PMID 27188386)
- [LDN 193189 co-treated with 4-(5-benzo(1,3)dioxol-5-yl-4-pyridin-2-yl-1H-imidazol-2-yl)benzamide co-treated with FGF2 protein] results in increased expression of CNTFR protein (PMID 37664457)
- [NOG protein co-treated with Valproic Acid co-treated with dorsomorphin co-treated with 4-(5-benzo(1,3)dioxol-5-yl-4-pyridin-2-yl-1H-imidazol-2-yl)benzamide] results in increased expression of CNTFR-AS1 mRNA (PMID 27188386)
- [NOG protein co-treated with Phenylmercuric Acetate co-treated with dorsomorphin co-treated with 4-(5-benzo(1,3)dioxol-5-yl-4-pyridin-2-yl-1H-imidazol-2-yl)benzamide] results in decreased expression of CNTLN mRNA (PMID 27188386)
- [NOG protein co-treated with trichostatin A co-treated with dorsomorphin co-treated with 4-(5-benzo(1,3)dioxol-5-yl-4-pyridin-2-yl-1H-imidazol-2-yl)benzamide] results in increased expression of CNTLN mRNA (PMID 27188386)
- [NOG protein co-treated with Valproic Acid co-treated with dorsomorphin co-treated with 4-(5-benzo(1,3)dioxol-5-yl-4-pyridin-2-yl-1H-imidazol-2-yl)benzamide] results in increased expression of CNTLN mRNA (PMID 27188386)
- [NOG protein co-treated with belinostat co-treated with dorsomorphin co-treated with 4-(5-benzo(1,3)dioxol-5-yl-4-pyridin-2-yl-1H-imidazol-2-yl)benzamide] results in increased expression of CNTN1 mRNA (PMID 27188386)
- [NOG protein co-treated with entinostat co-treated with dorsomorphin co-treated with 4-(5-benzo(1,3)dioxol-5-yl-4-pyridin-2-yl-1H-imidazol-2-yl)benzamide] results in increased expression of CNTN1 mRNA (PMID 27188386)
- [NOG protein co-treated with Panobinostat co-treated with dorsomorphin co-treated with 4-(5-benzo(1,3)dioxol-5-yl-4-pyridin-2-yl-1H-imidazol-2-yl)benzamide] results in increased expression of CNTN1 mRNA (PMID 27188386)
- [NOG protein co-treated with Valproic Acid co-treated with dorsomorphin co-treated with 4-(5-benzo(1,3)dioxol-5-yl-4-pyridin-2-yl-1H-imidazol-2-yl)benzamide] results in increased expression of CNTN1 mRNA (PMID 27188386)
- [NOG protein co-treated with mercuric bromide co-treated with dorsomorphin co-treated with 4-(5-benzo(1,3)dioxol-5-yl-4-pyridin-2-yl-1H-imidazol-2-yl)benzamide] results in decreased expression of CNTN2 mRNA (PMID 27188386)
- [NOG protein co-treated with Panobinostat co-treated with dorsomorphin co-treated with 4-(5-benzo(1,3)dioxol-5-yl-4-pyridin-2-yl-1H-imidazol-2-yl)benzamide] results in decreased expression of CNTN2 mRNA (PMID 27188386)
- [NOG protein co-treated with p-Chloromercuribenzoic Acid co-treated with dorsomorphin co-treated with 4-(5-benzo(1,3)dioxol-5-yl-4-pyridin-2-yl-1H-imidazol-2-yl)benzamide] results in decreased expression of CNTN2 mRNA (PMID 27188386)
- [NOG protein co-treated with Phenylmercuric Acetate co-treated with dorsomorphin co-treated with 4-(5-benzo(1,3)dioxol-5-yl-4-pyridin-2-yl-1H-imidazol-2-yl)benzamide] results in decreased expression of CNTN2 mRNA (PMID 27188386)
- [NOG protein co-treated with trichostatin A co-treated with dorsomorphin co-treated with 4-(5-benzo(1,3)dioxol-5-yl-4-pyridin-2-yl-1H-imidazol-2-yl)benzamide] results in decreased expression of CNTN2 mRNA (PMID 27188386)
- [NOG protein co-treated with Valproic Acid co-treated with dorsomorphin co-treated with 4-(5-benzo(1,3)dioxol-5-yl-4-pyridin-2-yl-1H-imidazol-2-yl)benzamide] results in decreased expression of CNTN2 mRNA (PMID 27188386)
- [NOG protein co-treated with belinostat co-treated with dorsomorphin co-treated with 4-(5-benzo(1,3)dioxol-5-yl-4-pyridin-2-yl-1H-imidazol-2-yl)benzamide] results in decreased expression of CNTN3 mRNA (PMID 27188386)
- [NOG protein co-treated with methylmercuric chloride co-treated with dorsomorphin co-treated with 4-(5-benzo(1,3)dioxol-5-yl-4-pyridin-2-yl-1H-imidazol-2-yl)benzamide] results in decreased expression of CNTN3 mRNA (PMID 27188386)
- [NOG protein co-treated with Vorinostat co-treated with dorsomorphin co-treated with 4-(5-benzo(1,3)dioxol-5-yl-4-pyridin-2-yl-1H-imidazol-2-yl)benzamide] results in increased expression of CNTN3 mRNA (PMID 27188386)
- [NOG protein co-treated with methylmercuric chloride co-treated with dorsomorphin co-treated with 4-(5-benzo(1,3)dioxol-5-yl-4-pyridin-2-yl-1H-imidazol-2-yl)benzamide] results in decreased expression of CNTN4 mRNA (PMID 27188386)
- [NOG protein co-treated with Phenylmercuric Acetate co-treated with dorsomorphin co-treated with 4-(5-benzo(1,3)dioxol-5-yl-4-pyridin-2-yl-1H-imidazol-2-yl)benzamide] results in increased expression of CNTN6 mRNA (PMID 27188386)
- [NOG protein co-treated with trichostatin A co-treated with dorsomorphin co-treated with 4-(5-benzo(1,3)dioxol-5-yl-4-pyridin-2-yl-1H-imidazol-2-yl)benzamide] results in decreased expression of CNTNAP2 mRNA (PMID 27188386)
- [NOG protein co-treated with Valproic Acid co-treated with dorsomorphin co-treated with 4-(5-benzo(1,3)dioxol-5-yl-4-pyridin-2-yl-1H-imidazol-2-yl)benzamide] results in decreased expression of CNTNAP2 mRNA (PMID 27188386)
- [NOG protein co-treated with mercuric bromide co-treated with dorsomorphin co-treated with 4-(5-benzo(1,3)dioxol-5-yl-4-pyridin-2-yl-1H-imidazol-2-yl)benzamide] results in decreased expression of CNTNAP3 mRNA (PMID 27188386)
- [NOG protein co-treated with p-Chloromercuribenzoic Acid co-treated with dorsomorphin co-treated with 4-(5-benzo(1,3)dioxol-5-yl-4-pyridin-2-yl-1H-imidazol-2-yl)benzamide] results in decreased expression of CNTNAP3 mRNA (PMID 27188386)
- [NOG protein co-treated with Phenylmercuric Acetate co-treated with dorsomorphin co-treated with 4-(5-benzo(1,3)dioxol-5-yl-4-pyridin-2-yl-1H-imidazol-2-yl)benzamide] results in decreased expression of CNTNAP3 mRNA (PMID 27188386)
- [NOG protein co-treated with Phenylmercuric Acetate co-treated with dorsomorphin co-treated with 4-(5-benzo(1,3)dioxol-5-yl-4-pyridin-2-yl-1H-imidazol-2-yl)benzamide] results in increased expression of CNTNAP3 mRNA (PMID 27188386)
- [NOG protein co-treated with trichostatin A co-treated with dorsomorphin co-treated with 4-(5-benzo(1,3)dioxol-5-yl-4-pyridin-2-yl-1H-imidazol-2-yl)benzamide] results in decreased expression of CNTNAP3 mRNA (PMID 27188386)
- [NOG protein co-treated with Valproic Acid co-treated with dorsomorphin co-treated with 4-(5-benzo(1,3)dioxol-5-yl-4-pyridin-2-yl-1H-imidazol-2-yl)benzamide] results in decreased expression of CNTNAP3 mRNA (PMID 27188386)
- [NOG protein co-treated with Phenylmercuric Acetate co-treated with dorsomorphin co-treated with 4-(5-benzo(1,3)dioxol-5-yl-4-pyridin-2-yl-1H-imidazol-2-yl)benzamide] results in increased expression of CNTNAP3B mRNA (PMID 27188386)
- [NOG protein co-treated with mercuric bromide co-treated with dorsomorphin co-treated with 4-(5-benzo(1,3)dioxol-5-yl-4-pyridin-2-yl-1H-imidazol-2-yl)benzamide] results in decreased expression of CNTNAP3P2 mRNA (PMID 27188386)
- [NOG protein co-treated with Phenylmercuric Acetate co-treated with dorsomorphin co-treated with 4-(5-benzo(1,3)dioxol-5-yl-4-pyridin-2-yl-1H-imidazol-2-yl)benzamide] results in decreased expression of CNTNAP3P2 mRNA (PMID 27188386)
- [NOG protein co-treated with Phenylmercuric Acetate co-treated with dorsomorphin co-treated with 4-(5-benzo(1,3)dioxol-5-yl-4-pyridin-2-yl-1H-imidazol-2-yl)benzamide] results in decreased expression of CNTRL mRNA (PMID 27188386)
- [NOG protein co-treated with trichostatin A co-treated with dorsomorphin co-treated with 4-(5-benzo(1,3)dioxol-5-yl-4-pyridin-2-yl-1H-imidazol-2-yl)benzamide] results in decreased expression of CNTRL mRNA (PMID 27188386)
- [NOG protein co-treated with mercuric bromide co-treated with dorsomorphin co-treated with 4-(5-benzo(1,3)dioxol-5-yl-4-pyridin-2-yl-1H-imidazol-2-yl)benzamide] results in increased expression of COA1 mRNA (PMID 27188386)
- [NOG protein co-treated with Panobinostat co-treated with dorsomorphin co-treated with 4-(5-benzo(1,3)dioxol-5-yl-4-pyridin-2-yl-1H-imidazol-2-yl)benzamide] results in increased expression of COA1 mRNA (PMID 27188386)
- [NOG protein co-treated with p-Chloromercuribenzoic Acid co-treated with dorsomorphin co-treated with 4-(5-benzo(1,3)dioxol-5-yl-4-pyridin-2-yl-1H-imidazol-2-yl)benzamide] results in increased expression of COA1 mRNA (PMID 27188386)
- [NOG protein co-treated with Phenylmercuric Acetate co-treated with dorsomorphin co-treated with 4-(5-benzo(1,3)dioxol-5-yl-4-pyridin-2-yl-1H-imidazol-2-yl)benzamide] results in increased expression of COA1 mRNA (PMID 27188386)
- [NOG protein co-treated with Valproic Acid co-treated with dorsomorphin co-treated with 4-(5-benzo(1,3)dioxol-5-yl-4-pyridin-2-yl-1H-imidazol-2-yl)benzamide] results in increased expression of COA1 mRNA (PMID 27188386)
- [NOG protein co-treated with belinostat co-treated with dorsomorphin co-treated with 4-(5-benzo(1,3)dioxol-5-yl-4-pyridin-2-yl-1H-imidazol-2-yl)benzamide] results in increased expression of COBL mRNA (PMID 27188386)
- [NOG protein co-treated with entinostat co-treated with dorsomorphin co-treated with 4-(5-benzo(1,3)dioxol-5-yl-4-pyridin-2-yl-1H-imidazol-2-yl)benzamide] results in increased expression of COBL mRNA (PMID 27188386)
- [NOG protein co-treated with methylmercuric chloride co-treated with dorsomorphin co-treated with 4-(5-benzo(1,3)dioxol-5-yl-4-pyridin-2-yl-1H-imidazol-2-yl)benzamide] results in increased expression of COBL mRNA (PMID 27188386)
- [NOG protein co-treated with Panobinostat co-treated with dorsomorphin co-treated with 4-(5-benzo(1,3)dioxol-5-yl-4-pyridin-2-yl-1H-imidazol-2-yl)benzamide] results in increased expression of COBL mRNA (PMID 27188386)
- [NOG protein co-treated with trichostatin A co-treated with dorsomorphin co-treated with 4-(5-benzo(1,3)dioxol-5-yl-4-pyridin-2-yl-1H-imidazol-2-yl)benzamide] results in increased expression of COBL mRNA (PMID 27188386)
- [NOG protein co-treated with Valproic Acid co-treated with dorsomorphin co-treated with 4-(5-benzo(1,3)dioxol-5-yl-4-pyridin-2-yl-1H-imidazol-2-yl)benzamide] results in increased expression of COBL mRNA (PMID 27188386)
- [NOG protein co-treated with Panobinostat co-treated with dorsomorphin co-treated with 4-(5-benzo(1,3)dioxol-5-yl-4-pyridin-2-yl-1H-imidazol-2-yl)benzamide] results in increased expression of COBLL1 mRNA (PMID 27188386)
- [NOG protein co-treated with Phenylmercuric Acetate co-treated with dorsomorphin co-treated with 4-(5-benzo(1,3)dioxol-5-yl-4-pyridin-2-yl-1H-imidazol-2-yl)benzamide] results in increased expression of COBLL1 mRNA (PMID 27188386)
- [NOG protein co-treated with trichostatin A co-treated with dorsomorphin co-treated with 4-(5-benzo(1,3)dioxol-5-yl-4-pyridin-2-yl-1H-imidazol-2-yl)benzamide] results in increased expression of COBLL1 mRNA (PMID 27188386)
- [NOG protein co-treated with Valproic Acid co-treated with dorsomorphin co-treated with 4-(5-benzo(1,3)dioxol-5-yl-4-pyridin-2-yl-1H-imidazol-2-yl)benzamide] results in increased expression of COBLL1 mRNA (PMID 27188386)
- [NOG protein co-treated with Phenylmercuric Acetate co-treated with dorsomorphin co-treated with 4-(5-benzo(1,3)dioxol-5-yl-4-pyridin-2-yl-1H-imidazol-2-yl)benzamide] results in decreased expression of COCH mRNA (PMID 27188386)
- [NOG protein co-treated with trichostatin A co-treated with dorsomorphin co-treated with 4-(5-benzo(1,3)dioxol-5-yl-4-pyridin-2-yl-1H-imidazol-2-yl)benzamide] results in decreased expression of COCH mRNA (PMID 27188386)
- [NOG protein co-treated with Vorinostat co-treated with dorsomorphin co-treated with 4-(5-benzo(1,3)dioxol-5-yl-4-pyridin-2-yl-1H-imidazol-2-yl)benzamide] results in decreased expression of COCH mRNA (PMID 27188386)
- [NOG protein co-treated with entinostat co-treated with dorsomorphin co-treated with 4-(5-benzo(1,3)dioxol-5-yl-4-pyridin-2-yl-1H-imidazol-2-yl)benzamide] results in decreased expression of COL11A1 mRNA (PMID 27188386)
- [NOG protein co-treated with mercuric bromide co-treated with dorsomorphin co-treated with 4-(5-benzo(1,3)dioxol-5-yl-4-pyridin-2-yl-1H-imidazol-2-yl)benzamide] results in increased expression of COL11A1 mRNA (PMID 27188386)
- [NOG protein co-treated with Phenylmercuric Acetate co-treated with dorsomorphin co-treated with 4-(5-benzo(1,3)dioxol-5-yl-4-pyridin-2-yl-1H-imidazol-2-yl)benzamide] results in increased expression of COL11A1 mRNA (PMID 27188386)
- [NOG protein co-treated with Valproic Acid co-treated with dorsomorphin co-treated with 4-(5-benzo(1,3)dioxol-5-yl-4-pyridin-2-yl-1H-imidazol-2-yl)benzamide] results in increased expression of COL11A1 mRNA (PMID 27188386)
- [NOG protein co-treated with trichostatin A co-treated with dorsomorphin co-treated with 4-(5-benzo(1,3)dioxol-5-yl-4-pyridin-2-yl-1H-imidazol-2-yl)benzamide] results in increased expression of COL11A2 mRNA (PMID 27188386)
- [NOG protein co-treated with Valproic Acid co-treated with dorsomorphin co-treated with 4-(5-benzo(1,3)dioxol-5-yl-4-pyridin-2-yl-1H-imidazol-2-yl)benzamide] results in increased expression of COL11A2 mRNA (PMID 27188386)
- [NOG protein co-treated with Vorinostat co-treated with dorsomorphin co-treated with 4-(5-benzo(1,3)dioxol-5-yl-4-pyridin-2-yl-1H-imidazol-2-yl)benzamide] results in increased expression of COL11A2 mRNA (PMID 27188386)
- [NOG protein co-treated with mercuric bromide co-treated with dorsomorphin co-treated with 4-(5-benzo(1,3)dioxol-5-yl-4-pyridin-2-yl-1H-imidazol-2-yl)benzamide] results in increased expression of COL12A1 mRNA (PMID 27188386)
- [NOG protein co-treated with Phenylmercuric Acetate co-treated with dorsomorphin co-treated with 4-(5-benzo(1,3)dioxol-5-yl-4-pyridin-2-yl-1H-imidazol-2-yl)benzamide] results in increased expression of COL12A1 mRNA (PMID 27188386)
